Chrysin Ameliorates Influenza Virus Infection in the Upper Airways by Repressing Virus-Induced Cell Cycle Arrest and Mitochondria-Dependent Apoptosis
Chrysin Ameliorates Influenza Virus Infection in the Upper Airways by Repressing Virus-Induced Cell Cycle Arrest and Mitochondria-Dependent Apoptosis. Ying Liu, et al. Front Immunol. 2022;13:872958. PMC9009290, F9

A schematic diagram of the role of chrysin in suppressing influenza virus infection by blocking G0/G1 cell cycle arrest and the mitochondrial apoptosis pathway. Chrysin restrains influenza virus infection by disrupting ROS-mediated dual signaling pathways, including the suppression of p53 and p21, which promotes the activation of CDK4, Cyclin D1, and Cyclin E1, culminating in the prevention of cell cycle arrest at the G0/G1 phase. Alternatively, chrysin can reduce ROS-mediated Bax while increasing Bcl-xl, which in turn blocks mitochondrial apoptosis by inhibiting cleaved-caspase 9 and cleaved-caspase 3.

Candidate Homo sapiens genes, from OCR of the figure and alias matching: CDK4, CDK2, BAX, AGT
